Pathway figure: Schematic model of the role played by GADD34 and the mTOR pathway in the suppression of viral replication
Paper: Suppression of Viral Replication by Stress-Inducible GADD34 Protein via the Mammalian Serine/Threonine Protein Kinase mTOR Pathway . Kahori Minami, et al. J Virol. 2007 Oct;81(20):11106-11115. PMC2045534, FIG. 6
Possible Homo sapiens genes, matched automatically to the figure's text: TSC2, TSC1, MTOR

Caption: Schematic model of the role played by GADD34 and the mTOR pathway in the suppression of viral replication. GADD34 is induced by VSV infection and plays a critical role in the suppression of viral replication. Induced GADD34 interacts with TSC2 to inhibit the mTOR pathway, leading to a suppression of viral protein synthesis and viral replication.
